CPD-571 (cpd24588) in ModelSEED biochemistry

formula C15H30NO2R, charge 0; SMILES *CCCCCCCCCCCCC(=O)NCCO

Synonyms: an N-(long-chain-acyl)ethanolamine

MetaCyc CPD-571

Consumed in:
- H2O + CPD-571 <=> Aminoethanol + Long-Chain-Carboxylates (rxn18164, EC 3.5.1.60)
- H2O + CPD-571 <=> Aminoethanol + Long-Chain-Fatty-Acids (rxn42216, EC 3.5.1.60)